GYPGKF-NH(2)
organism not stated, Comparative Toxicogenomics Database, MeSH C482002

Interactions in context:
- GYPGKF-NH(2) binds to and results in increased activity of F2RL3 protein (PMID 22207716)
